Organism: Bacillus cereus ATCC 14579
Source: RegPrecise 3
Regulator type: Transcription factor
Regulation mode: repressor
Size: 4 genes in 1 operons
Method: comparative genomics reconstruction; positions are relative to the first gene's start codon

Regulated operons:
- dra-nupC-pdp-cdd. Sites: tTGAACAcAATTTgcc at -229 (score 4.3); ATGAACAAAATTTCAA at -84 (score 6.5). Genes: dra (BC1820): Deoxyribose-phosphate aldolase (EC 4.1.2.4); nupC (BC1821): Pyrimidine-nucleoside Na+(H+) cotransporter; pdp (BC1822): Pyrimidine-nucleoside phosphorylase (EC 2.4.2.2); cdd (BC1823): cytidine deaminase.

Regulon: DeoR regulon
Biological process: Deoxynucleoside utilization
Effector: Deoxyribose-5-phosphate
Regulator family: SorC
Regulator locus tag: BC1819
Regulog: DeoR - Bacillales
